# Acyl-coenzyme A oxidase-like protein (gene ACOXL, UniProt Q9NUZ1, HMDBP08260, locus 2q13); also called Acyl-CoA oxidase-like protein

Organism: Homo sapiens
EC: 1.3.3.-
General function: Involved in oxidoreductase activity, acting on the CH-CH group of donors
Domains: Acyl-CoA_dh_1 (PF00441), Acyl-CoA_dh_M (PF02770), ACOX (PF01756)

## Associated metabolites
FAD; Palmityl-CoA; Heptadecanoyl CoA; Stearoyl-CoA; Eicosanoyl-CoA; Acetyl-CoA; Propionyl-CoA; Butyryl-CoA; Pentanoyl-CoA; Heptanoyl-CoA; Octanoyl-CoA; Nonanoyl-CoA; Decanoyl-CoA (n-C10:0CoA); Undecanoyl-CoA; Lauroyl-CoA; Tetracosanoyl-CoA; Crotonoyl-CoA; Glutaconyl-CoA; trans-2-Hexenoyl-CoA; (2E)-Octenoyl-CoA; (2E)-Decenoyl-CoA; (2E)-Tetradecenoyl-CoA; 3Z-dodecenoyl-CoA; (2E)-Dodecenoyl-CoA; Isobutyryl-CoA; 2-Methylhexanoyl-CoA; Isovaleryl-CoA; Pristanoyl-CoA; 2-Methylbutyryl-CoA; Acrylyl-CoA; (2E)-Hexadecenoyl-CoA; trans-Octadec-2-enoyl-CoA; Hexanoyl-CoA

## Gene Ontology
Component: microbody; peroxisome; intracellular membrane-bounded organelle; membrane-bounded organelle; organelle
Function: acyl-coa oxidase activity; oxidoreductase activity, acting on the ch-ch group of donors, oxygen as acceptor; oxidoreductase activity, acting on the ch-ch group of donors; binding; catalytic activity; nucleoside binding; purine nucleoside binding; adenyl nucleotide binding; acyl-coa dehydrogenase activity; oxidoreductase activity; fad or fadh2 binding
Process: metabolic process; oxidation reduction; fatty acid metabolic process; monocarboxylic acid metabolic process; carboxylic acid metabolic process; fatty acid catabolic process; fatty acid beta-oxidation; oxoacid metabolic process; organic acid metabolic process; cellular metabolic process

## References
PMID 14702039, PMID 15815621, PMID 15489334